Pathway figure: Prediction of the Active Components and Possible Targets of Xanthii Fructus Based on Network Pharmacology for Use in Chronic Rhinosinusitis
Paper: Prediction of the Active Components and Possible Targets of Xanthii Fructus Based on Network Pharmacology for Use in Chronic Rhinosinusitis. Shun Ding, et al. Evid Based Complement Alternat Med. 2022;2022:4473231. PMC8917441, F8
Text mining of the figure suggests these Homo sapiens genes: FADD, CAST, APP, TARP, CAD

Caption: TNF signaling pathway. The red rectangle represents the Hub genes, and the green represents the predicted target genes.
